SMARCA2 (Homo sapiens): relations recorded in Comparative Toxicogenomics Database
Gene-to-gene relations here were derived automatically, often by joining two papers through a shared chemical. They need not mean that one gene acts on the other.

SMARCA2 controls expression of COL7A1 [PMID 30381462]; FOS [PMID 19609353]; LAMC2 [PMID 30381462]; MYC [PMID 2524830, 12757710, 19609353].
SMARCA2 has its expression controlled by CYP3A4 [PMID 33884520]; INS [PMID 28628672]; NOG [PMID 27188386].
SMARCA2 has its state changed by AKR1C3 [PMID 18487222, 19010312]; CGB3 [PMID 8263139, 18487222]; CGB5 [PMID 8263139, 18487222]; CGB8 [PMID 8263139, 18487222]; FSHB [PMID 8263139, 18487222]; LHB [PMID 8263139, 18487222]; PRL [PMID 2943108, 18487222].
SMARCA2 is affected by (-)-epigallocatechin 3-gallate [PMID 22079256]; 17beta-hydroxy-5alpha-androstan-3-one [PMID 18487222]; 2,2',4,4'-Tetrabromodiphenyl ether [PMID 31675489]; 2,4,6-tribromophenol [PMID 31675489]; 2,4-dibromophenyl 2,4,6-tribromophenyl ether [PMID 31675489]; 3-isobutyl-1-methyl-7H-xanthine [PMID 28628672]; 4,4'-sulfonyldiphenol [PMID 28628672]; Arsenic Trioxide [PMID 20458559]; CGP 52608 [PMID 28238834]; Copper [PMID 20931265]; FR900359 [PMID 37730182]; Lactic Acid [PMID 30851411]; N(alpha)-methyl-L-tryptophan [PMID 31054353]; acrolein [PMID 32699268]; aflatoxin B1 [PMID 30157460]; all-trans-retinoic acid [PMID 16604517, 17218384, 21934132, 22906706]; alpha-pinene [PMID 32699268]; aristolochic acid A [PMID 33212167]; belinostat [PMID 26272509, 27188386]; benzo[a]pyrene [PMID 20106945, 21632981, 27901495]; benzo[e]pyrene [PMID 30157460]; bis(2-ethylhexyl) phthalate [PMID 31163220]; bisphenol A [PMID 28628672, 31675489]; bisphenol F [PMID 28628672, 31601247]; cadmium dichloride [PMID 18560533].
SMARCA2 is affected by caffeine [PMID 35688186]; cobalt dichloride [PMID 30381462]; copper(II) sulfate [PMID 19549813]; cyclosporin A [PMID 19770486, 21865292, 25562108]; decabromodiphenyl ether [PMID 31675489]; dexamethasone [PMID 28628672]; dorsomorphin [PMID 27188386]; doxorubicin [PMID 29803840]; entinostat [PMID 26272509, 27188386]; fulvestrant [PMID 31601247]; geldanamycin [PMID 26705709]; geraniol [PMID 27683099]; indometacin [PMID 28628672]; ivermectin [PMID 32959892]; lead(0) [PMID 28903495]; mercury dibromide [PMID 26272509, 27188386]; methapyrilene [PMID 30157460]; methylmercury chloride [PMID 28001369]; nickel atom [PMID 24084258, 25583101]; nickel sulfate [PMID 22714537]; ozone [PMID 32699268]; p-chloromercuribenzoic acid [PMID 26272509, 27188386]; panobinostat [PMID 26272509, 27188386]; paracetamol [PMID 21420995, 22230336, 33387578]; phenylmercury acetate [PMID 26272509, 27188386].
SMARCA2 is affected by potassium chromate [PMID 22079256]; rotenone [PMID 28374803, 29955902]; silicon dioxide [PMID 25895662]; sodium arsenite [PMID 29319823]; sunitinib [PMID 31533062]; tert-butyl hydroperoxide [PMID 15336504]; thiosemicarbazone [PMID 20931265]; trichostatin A [PMID 24935251, 26272509, 27188386]; urethane [PMID 28818685]; valproic acid [PMID 19101580, 21427059, 23179753, 24383497, 24935251, 25979313 and 3 more]; volatile organic compound [PMID 32699268]; vorinostat [PMID 27188386].
SMARCA2 is in a complex with AR; COL7A1; KLK3; RORA; SMARCA4 [PMID 9710619, 10943845, 11073988, 11078522, 12837248, 21447565].